MNXR187066: alpha-1,6-mannosyl-glycoprotein 2-beta-N-acetylglucosaminyltransferase

Reaction: UDP + a beta-D-GlcNAc-(1->2)-alpha-D-Man-(1->3)-[beta-D-GlcNAc-(1->2)-alpha-D-Man-(1->6)]-[beta-D-Xyl-(1->2)]-beta-D-Man-(1->4)-beta-D-GlcNAc-(1->4)-beta-D-GlcNAc}-N-Asn-[protein] + H(+) = UDP-N-acetyl-alpha-D-glucosamine + a beta-D-GlcNAc-(1->2)-alpha-D-Man-(1->3)-[alpha-D-Man-(1->6)]-[beta-D-Xyl-(1->2)]-beta-D-Man-(1->4)-beta-D-GlcNAc-(1->4)-beta-D-GlcNAc-N-Asn-[protein]
Mass and charge balanced.
Compounds:
- UDP (MNXM1102128; chebi:58223), C9H11N2O12P2, charge -3, SMILES O=C1C=CN([C@@H]2O[C@H](COP(=O)([O-])OP(=O)([O-])[O-])[C@@H](O)[C@H]2O)C(=O)N1
- a beta-D-GlcNAc-(1->2)-alpha-D-Man-(1->3)-[beta-D-GlcNAc-(1->2)-alpha-D-Man-(1->6)]-[beta-D-Xyl-(1->2)]-beta-D-Man-(1->4)-beta-D-GlcNAc-(1->4)-beta-D-GlcNAc}-N-Asn-[protein] (MNXM167869; metacycM:N4-N-ACETYL-BETA-D-GLUCOSAMINYL-X), C59H96N6O41*2, charge 0, SMILES [*]N[C@@H](CC(=O)N[C@@H]1O[C@H](CO)[C@@H](O[C@@H]2O[C@H](CO)[C@@H](O[C@@H]3O[C@H](CO[C@H]4O[C@H](CO)[C@@H](O)[C@H](O)[C@@H]4O[C@H]4O[C@H](CO)[C@@H](O)[C@H](O)[C@H]4NC(C)=O)[C@@H](O)[C@H](O[C@H]4O[C@H](CO)[C@@H](O)[C@H](O)[C@@H]4O[C@@H]4O[C@H](CO)[C@@H](O)[C@H](O)[C@H]4NC(C)=O)[C@@H]3O[C@@H]3OC[C@@H](O)[C@H](O)[C@H]3O)[C@H](O)[C@H]2NC(C)=O)[C@H](O)[C@H]1NC(C)=O)C([*])=O
- H(+) (MNXM1; mnx:PROTON), H, charge 1, SMILES [H+]
- UDP-N-acetyl-alpha-D-glucosamine (MNXM1104529; chebi:57705), C17H25N3O17P2, charge -2, SMILES CC(=O)N[C@H]1[C@@H](OP(=O)([O-])OP(=O)([O-])OC[C@H]2O[C@@H](N3C=CC(=O)NC3=O)[C@H](O)[C@@H]2O)O[C@H](CO)[C@@H](O)[C@@H]1O
- a beta-D-GlcNAc-(1->2)-alpha-D-Man-(1->3)-[alpha-D-Man-(1->6)]-[beta-D-Xyl-(1->2)]-beta-D-Man-(1->4)-beta-D-GlcNAc-(1->4)-beta-D-GlcNAc-N-Asn-[protein] (MNXM743929; metacycM:Man3-GlcNAc3-Xyl-Proteins), C51H83N5O36*2, charge 0, SMILES [*]N[C@@H](CC(=O)N[C@@H]1O[C@H](CO)[C@@H](O[C@@H]2O[C@H](CO)[C@@H](O[C@@H]3O[C@H](CO[C@H]4O[C@H](CO)[C@@H](O)[C@H](O)[C@@H]4O)[C@@H](O)[C@H](O[C@H]4O[C@H](CO)[C@@H](O)[C@H](O)[C@@H]4O[C@@H]4O[C@H](CO)[C@@H](O)[C@H](O)[C@H]4NC(C)=O)[C@@H]3O[C@@H]3OC[C@@H](O)[C@H](O)[C@H]3O)[C@H](O)[C@H]2NC(C)=O)[C@H](O)[C@H]1NC(C)=O)C([*])=O
EC numbers: 2.4.1.143 (alpha-1,6-mannosyl-glycoprotein 2-beta-N-acetylglucosaminyltransferase)

The same reaction in each source database:
- MetaCyc RXN-19008: UDP-N-acetyl-alpha-D-glucosamine + a beta-D-GlcNAc-(1->2)-alpha-D-Man-(1->3)-[alpha-D-Man-(1->6)]-[beta-D-Xyl-(1->2)]-beta-D-Man-(1->4)-beta-D-GlcNAc-(1->4)-beta-D-GlcNAc-N-Asn-[protein] => a beta-D-GlcNAc-(1->2)-alpha-D-Man-(1->3)-[beta-D-GlcNAc-(1->2)-alpha-D-Man-(1->6)]-[beta-D-Xyl-(1->2)]-beta-D-Man-(1->4)-beta-D-GlcNAc-(1->4)-beta-D-GlcNAc}-N-Asn-[protein] + UDP + H+
- ModelSEED rxn46772: UDP-N-acetylglucosamine + Man3-GlcNAc3-Xyl-Proteins = UDP + GnGnX-GP
